Schematic view of the proposed HSP60-TLR4 signaling in response to myocardial ischemia
Myocardial Ischemia Activates an Injurious Innate Immune Signaling via Cardiac Heat Shock Protein 60 and Toll-like Receptor 4. Yan Li, et al. J Biol Chem. 2011 Sep 9;286(36):31308-31319. PMC3173057, FIGURE 11

Schematic view of the proposed HSP60-TLR4 signaling in response to myocardial ischemia. In response to ischemic stress, myocardium releases the stress protein HSP60 locally and into the systemic circulation. The endogenously released HSP60 acts on the cell surface TLR4 in paracrine and/or autocrine fashion. HSP60 activates myocardial IRAK-1 via TLR4-MyD88 signal pathway. HSP60 also induces CM apoptosis via FADD- and caspase-8-dependent mechanisms as both FADD-DN and z-IETD-fmk can block the HSP60-induced apoptosis. Finally, I/R-induced myocardial apoptosis and inflammation (cytokine expression) in vivo are partially dependent on HSP60-TLR4 signaling. TLR4 deletion or anti-HSP60 antibody attenuates I/R-induced myocardial apoptosis and inflammation.

Text mining of the figure suggests these Homo sapiens genes: TLR4, MYD88, FADD, IRAK1
